Neu5Ac-alpha2->6Gal-beta1->4Glc-beta1->1'Cer (cpd02888) in ModelSEED biochemistry

formula C42H72N2O21R, charge -1, mass 795.0; SMILES *C(=O)N[C@@H](CO[C@@H]1O[C@H](CO)[C@@H](O[C@@H]2O[C@H](CO[C@]3(C(=O)[O-])C[C@H](O)[C@@H](NC(C)=O)[C@H]([C@H](O)[C@H](O)CO)O3)[C@H](O)[C@H](O)[C@H]2O)[C@H](O)[C@H]1O)[C@H](O)/C=C/CCCCCCCCCCCCC

Synonyms: CPD-442; N-acetyl-alpha-neuraminyl-(2->6)-beta-D-galactosyl-(1->4)-beta-D-glucosyl-(1<->1)-ceramide; alpha-N-Acetylneuraminyl-2,6-beta-galactosyl-1,4-beta-D- glucosylceramide; alpha-N-Acetylneuraminyl-2,6-beta-galactosyl-1,4-beta-D-glucosylceramide; an N-acetyl-alpha-neuraminyl-(2->6)-beta-galactosyl-(1->4)-beta-D-glucosyl-(1<->1)-ceramide

KEGG C04740; MetaCyc CPD-442; ChEBI 60079

Formed in:
- CMP-N-acetylneuraminate + LacCer <=> CMP + H+ + Neu5Ac-alpha2->6Gal-beta1->4Glc-beta1->1'Cer (rxn02493, EC 2.4.99.11)
- CMP-N-acetylneuraminate + Lactosyl-Ceramides <=> CMP + H+ + Neu5Ac-alpha2->6Gal-beta1->4Glc-beta1->1'Cer (rxn17630, EC 2.4.99.11)